ncor2 (ZFIN:ZDB-GENE-030616-81)
Organism: Danio rerio
Type: Gene Ontology causal activity model

Annotated activities:
- ncor2 acts causally upstream of or within neutrophil differentiation [mutant phenotype: PMID 25156564]
- ncor2 acts causally upstream of or within myeloid cell differentiation [mutant phenotype: PMID 25156564]
- ncor2 acts causally upstream of or within macrophage differentiation [mutant phenotype: PMID 25156564]
- ncor2 acts causally upstream of or within hematopoietic stem cell differentiation [mutant phenotype: PMID 25006126]
- ncor2 acts causally upstream of or within hemopoiesis [mutant phenotype: PMID 21571218]